SH3BGRL2 (SH3 domain binding glutamic acid-rich protein like 2)
Signalling relations curated in SPIKE. Organism: Homo sapiens.

- Interacts with: CFTR (Y2H) [PMID 17145710]